# Kidney Failure
Organism: Homo sapiens
Source: DisGeNet, disease

Members (15):
- ACE, AGT, APOE, CYBA, CYP24A1, EDN1, EPO, IDH2, IFNA2, IFNG, INS, MME, NOX4, PPARG, TLR4